# (5-glutamyl)-peptide:amino-acid 5-glutamyltransferase
KEGG reaction R03867

Equation:
Leukotriene C4 + Amino acid <=> Leukotriene D4 + 5-L-Glutamyl amino acid

Compounds:
- Amino acid (C00045, C2H4NO2R)
- Leukotriene C4 (C02166, C30H47N3O9S)
- 5-L-Glutamyl amino acid (C03363, C7H11N2O5R)
- Leukotriene D4 (C05951, C25H40N2O6S)

Substrate-product pairs:
- Amino acid / 5-L-Glutamyl amino acid (RC00064)
- Leukotriene C4 / Leukotriene D4 (RC00064)

Enzymes:
- gamma-glutamyltransferase (EC 2.3.2.2)

Orthologs:
- gamma-glutamyltranspeptidase / glutathione hydrolase (ggt, K00681): human GGT6, GGT1, GGT7, GGT5; budding yeast ECM38; E. coli ggt
